MNXR201921: reaction in the MetaNetX namespace

Reaction: UTP [side 1] + dUTP [side 2] = UTP [side 2] + dUTP [side 1]
Mass and charge balanced. Transport between compartments.

The same reaction in each source database:
- Rhea 73519: dUTP(out) + UTP(in) = dUTP(in) + UTP(out)
